ZC3H12C: innate immunity interactions
Curated in InnateDB. Organism: Homo sapiens.

- Complex of 17 interactors (physical association). anti tag coimmunoprecipitation, epithelial cell, embryonic kidney cell line, PMID 21903422